RNA14 (SGD:S000004665)
GO-CAM causal activity model. Organism: Saccharomyces cerevisiae S288C.

Annotated activities:
- RNA14 acts in mRNA processing [direct assay: PMID 11344258]
- RNA14 acts in response to DNA damage checkpoint signaling [mutant phenotype: PMID 24603480]
Other statements:
- RNA14 (contributes to RNA binding) [direct assay: PMID 15215336]
- RNA14 (located in cytosol) [direct assay: PMID 22932476]
- RNA14 (located in mitochondrion) [direct assay: PMID 10660071]
- RNA14 (located in nucleus) [direct assay: PMID 22932476]
- RNA14 (part of mRNA cleavage stimulating factor complex) [physical interaction: PMID 11344258]